Ctf1 (MGI:MGI:105115)
GO-CAM causal activity model. Organism: Mus musculus.

Annotated activities:
- Ctf1 acts causally upstream of or within neuron development [genetic interaction: PMID 15716414]